# rapI to phrI operon

Organism: Bacillus subtilis 168
Source: SubtiWiki

Genes in order:
1. rapI (BSU_05010): response regulator aspartate phosphatase
2. phrI (BSU_05020): phosphatase (RapI) regulator

Activated by: comA
Sigma factor: sigA, sigH
